Pyridoxal 5'-phosphate biosynthesis in Methanococcus vannielii

Class: Cofactor biosynthesis

Member: Pyridoxal 5'-phosphate synthase subunit PdxS, gene pdxS, UniProt Q50841, EC 4.3.3.6
  aldehydo-D-ribose 5-phosphate + D-glyceraldehyde 3-phosphate + L-glutamine = pyridoxal 5'-phosphate + L-glutamate + phosphate + 3 H2O + H(+) [RHEA:31507]
  Evidence for the pathway: by sequence model
